Organism: Homo sapiens
Source: CORUM
Cell line: HUVECs
Purification: affinity chromatography technology
Reference: PMID 27044325

Subunits (2):
- VEGFA (vascular endothelial growth factor A): Vascular endothelial growth factor A, long form
- KDR (kinase insert domain receptor): Vascular endothelial growth factor receptor 2

Complex: KDR-VEGF165 complex
VEGF-A binding to VEGFR2 triggers distinct patterns of ubiquitylation, proteolysis and clearance within the endosome-lysosome system. VEGF-A isoforms had distinct properties in regulating VEGFR2 endocytosis at the plasma membrane, it was predicted that VEGF-A-stimulated VEGFR2 degradation was isoform-specific. It was confirmed that this was indeed true: VEGF-A121 showed negligible effects on VEGFR2 degradation; however, VEGF-A165 or VEGF-A145 showed a similar 30% reduction in total VEGFR2 levels after 120 min (PMID:7044325). VEGF-A165 is a splice variant of VEGFA.
Synonyms: VEGF-A165-VEGFR2 complex
Functions: angiogenesis; cell surface receptor protein tyrosine kinase signaling pathway; vascular endothelial growth factor signaling pathway; positive regulation of endocytosis; vascular endothelial growth factor receptor signaling pathway
Drugs: The receptor tyrosine kinase inhibitors sorafenib, pazopanib or vandetanib all caused a concentration-dependent increase in the binding of the ligand VEGF165 to the receptor VEGFR2 (KDR) thereby preventing the internalization of VEGFR2 (KDR) into intracellular endosomes (PMID: 28392095). The tyrosine kinase inhibitor axitinib is a selective inhibitor of VEGFR-1 (FLT1), -2 (KDR) and -3 (FLT4). Binding of axitinib to the kinase domain of VEGF receptors stabilizes an inactive conformation of the kinase, thus inhibiting signal transduction by VEGF (PMID: 19876699). Cabozantinib malate effectively blocks binding of VEGFA121 and VEGFA165 to VEGFR2 (KDR) thereby inhibiting angiogenesis (PMID: 28296822). The VEGFR2 tyrosine kinase inhibitor lenvatinib (E7080) is a potent inhibitor of angiogenesis via inhibition of VEGF/KDR and SCF/KIT signaling (PMID: 17943726; 25197551). Nintedanib (BIBF 1120) is a VEGFR2 (KDR)-kinase inhibitor. By binding to the ATP-binding site of VEGFR2 (KDR) VEGFR activation is blocked. Treatment of VEGF-stimulated endothelial cells with BIBF 1120 resulted in inhibition of cell proliferation and apoptosis and affects tumor vessel density and pericytes (PMID: 18559524; 25474320). Ramucirumab (IMC-1121B) is a fully humanized IgG1 monoclonal antibody, targeting the extracellular domain of VEGF receptor 2 (VEGFR2). (PMID: 23803182). By binding to VEGFR2 ramucirumab blocks the interaction with the VEGFR2 ligands, including VEGF-A, VEGF-C, and VEGF-D (PMID: 38239196), resulting in potent inhibition of VEGF signaling pathway (PMID: 16682007). Regorafenib (BAY 73-4506) inhibits VEGFR2 and VEGFR3 autophosphorylation in serum-deprived HuVECs and HuLECs following stimulation with VEGF-A or VEGF-C (PMID: 27734608; 24347491). Ranibizumab binds to all isoforms of VEGFA and inhibits the binding of VEGFR2 (KDR) to the ligand (PMID: 27234973). Aflibercept forms a homogenous 1:1 complex with multiple VEGFR1 and VEGFR2 ligands, including VEGF-A, VEGF-B, and PlGF thereby blocking not only the amino acids necessary for VEGFR1/R2 binding but also occludes the heparin-binding site on VEGF165 (PMID: 38239196; 27234973). The monoclonal antibody bevacizumab binds to all isoforms of VEGFA and prevents the interaction with VEGFR-1 and VEGFR-2 to inhibit the activation of VEGFR signaling pathways that promote angiogenesis (PMID: 38239196; 27234973; 24445500). Brolucizumab binds to all isoforms of VEGF-A and blocks binding to VEGFR2. (PMID: 38239196; 31537892; 33197916). Faricimab is a bispecific heterodimeric antibody which binds simultanously to VEGF and to angiopoietin-2 (Ang-2) and prevents the interaction of VEGF with VEGFR2 as well as the interaction of Ang-2 with TIE2. Faricimab is designed for the treatment of ocular diseases (PMID: 38239196). Pegaptanib is a 28-base RNA aptamer, which selectively binds to VEGF-A165 and prevents its binding to both VEGFR-1 (FLT1) and VEGFR-2 (KDR) (PMID: 38239196; 31537892; 9685413). Endostatin, the 20-kDa proteolytic fragment of collagen XVIII, is a potent inhibitor of angiogenesis and recombinant endostatin was shown to inhibit tumor growth and metastasis. Endostatin interacts with KDR and blocks the binding of VEGFA (VEGF165) to KDR, thus inhibiting VEGF-induced signaling (PMID: 12029087).
